Pathway figure: LanCL proteins are not Involved in Lanthionine Synthesis in Mammals
Paper: LanCL proteins are not Involved in Lanthionine Synthesis in Mammals. Chang He, et al. Sci Rep. 2017;7:40980. PMC5247676, F1
Text mining of the figure suggests these Homo sapiens genes: NHS, RIT2, ERVK-8, ERVK-10, ERVK-9, ERVK-21, ERVK-18, ERVK-25, ERVK-24, ERVK-19

Caption: LanCL1 may catalyze the conjugation of GSH to protein-bound Dha, followed by peptidase-mediated digestion of the reaction product (proteolysis sites indicated by curled lines) to form lanthionine. Transamination to form lanthionine ketimine has been documented previously. An enamine tautomer can also be formed (not shown).
